RASA4CP (Homo sapiens): relations recorded in Comparative Toxicogenomics Database

RASA4CP is affected by Lactic Acid [PMID 30851411]; N,N-diethyl-m-toluamide [PMID 28991164]; aristolochic acid A [PMID 33212167]; fipronil [PMID 28991164]; valproic acid [PMID 29154799].